# The PTS Glucose-Glucoside (Glc) Family (TC 4.A.1)

Transporter Classification Database family. Class 4: Group Translocators; subclass 4.A: Phosphotransfer-driven Group Translocators. Superfamily: PTS-GFL Superfamily.

The Glc family includes porters specific for glucose, glucosamine, N-acetylglucosamine and a large variety of α- and β-glucosides. However, not all β-glucoside PTS porters are in this class, as the PTS porter first described (as the cellobiose (Cel) β-glucoside porter) is the diacetylchitobiose porter in the Lac family (TC #4.A.3). The IIA, IIB and IIC domains of all of the group translocators listed below are demonstrably homologous. These porters (the IIC domains) show limited sequence similarity with and are homologous to members of the Fru family (TC #4.A.2) and with (but less so) members of the Lac family (TC #4.A.3)and the Gut (glucitol) family (TC# 4.A.4). The IIC domains of the glucose (4.A.1.1) and glucoside (4.A.1.2) subfamilies are nearly as distant from each other as they are from the Fru, Mtl and Lac families. The Gut family is more distant due to an internal rearrangement relative to members of the other families mintioned. As is true of other members of the PTS-GFL superfamily, the IIC domains of these permeases probably have a uniform 10 TMS topology (McCoy et al. 2016; Vastermark and Saier 2016). Butanol toxicity in Clostridium acetobutylicum results in destruction of the PTS, thereby preventing glucose transport and phosphorylation (Gao et al. 2021).

Several of the PTS porters in the Glc family lack their own IIA domains and instead use the glucose IIA protein (IIAglc or Crr). Most of these porters have the B and C domains linked together in a single polypeptide chain. A cysteyl residue in the IIB domain is phosphorylated by direct phosphoryl transfer from IIAglc(his~P) or one of its homologues. Those porters which lack a IIA domain include the maltose (Mal), arbutin-salicin-cellobiose (ASC), trehalose (Tre), putative glucoside (Glv) and sucrose (Scr) porters of E. coli. Most, but not all Scr porters of other bacteria also lack their own IIA domains.

BglF consists of a transmembrane domain, which in addition to TMSs, contains a large cytoplasmic loop. According to Yagur-Kroll et al., 2009, this loop, connecting TMSI to TMSII, contains regions that alternate between facing-in and facing-out states and creates the sugar translocation channel. Yagur-Kroll et al., 2009 demonstrated spatial proximity between positions at the center of the big loop and the phosphorylation site, suggesting that these two regions come together to execute sugar phosphotransfer.

The three-dimensional structures of the IIA and IIB domains of the E. coli glucose porter have been elucidated. IIAglc has a complex β-sandwich structure while IIBglc is a split αβ-sandwich with a topology unrelated to the split αβ-sandwich structure of HPr. Some bacteria have many PTS transport systems belonging to different families. For example, the solventogenic Clostridium acetobutylicum ATCC 824 has 13 altogether with 6 in the Glc family, 2 in the Fru family, 2 in the Lac family, 1 in the Gat family and 2 in the Man family. However, Clostridium beijerinckii has 43 phosphotransferases (Mitchell 2015).

Structures of an N, N′-diacetylchitobiose EIIC transporter bcChbC ( 7) and a maltose EIIC transporter bcMalT, both from Bacillus cereus, have been reported. bcChbC and bcMalT share 19% sequence identity and 50% similarity, and both have the same structural fold with almost all of the secondary structural elements conserved ( Ren et al. 2018).

Both proteins are homodimers, and each protomer has 10 transmembrane sequenes (TMSs 1-10), two reentrant loops (HP1-2), and two amphipathic helices (AH1-2). These structural elements fold into two distinctive structural domains. The dimerization domain (also referred to as the interface domain), which consists of TMSs 1-5 and AH1, forms an expansive dimer interface. The substrate-binding domain (also referred to as the transport domain), which is composed of TMSs 6-10 and two reentrant loops (HP1-2), contains the sugar-binding site. In both structures, the sugar substrate is coordinated by residues from TMSs 6 and 7, HP1, and HP2. The two domains are bridged by an amphipathic helix (AH2).

The bcChbC and bcMalT structures represent different conformations required to complete a transport cycle.

Based on the location of the substrate-binding site, bcChbC is in an inward-facing conformation, while bcMalT is in an outward-facing conformation (Ren et al. 2018).

When the two structures are aligned by their dimerization domains, the substrate-binding domain can carry the substrate across the membrane by a rigid-body motion. A similar elevator-type transport mechanism has been reported in a number of secondary solute transporters including amino acid transporters (EAAT1 (TC# 2/A/23/2/1) and GltPh (TC# 2.A.23.1.5)), bile acid transporters (ASBT; 2.A.28.1.2), proton sodium exchangers (NhaA: TC# 2.A.33.1.1), concentrative nucleotide transporters (CNTNW; TC# 2.A.41.2.6), and citrate transporters (vcINDY and SeCitS).

These transporters have different structural folds, and yet they all transport substrates from one side of the cell membrane to the other by rigid-body motions of a substrate-binding domain.

Although by comparing the inward-facing bcChbC structure and the outward-facing bcMalT structure one can postulate that the glucose superfamily of EIICs have an elevator-type mechanism of transport, we need to visualize both conformations in the same transporter to reveal the conformational changes. To achieve this, Ren et al. 2018 first generated a structural model of bcMalT in an inward-facing conformation by collective variable-based steered molecular dynamics (CVSMD) simulation using the bcChbC structure as a guide.

During the simulation, the interface domain was kept static, and the substrate-binding domain was steered toward the inward-facing conformation. Since the substrate-binding domain moves relative to the interface domain, distance changes between the two domains were expected.

Indeed, the CVSMD model showed that residues that were far away from each other in the outward-facing structure became closer, for example, residues T280 and D55 and residues N284 and E54. The pairs of residues predicted to become closer to each other can be cross-linked by a mercury ion when mutated to cysteine residues and thus provide an experimental validation to the CVSMD model and the elevator-type mechanism of transport.

Ren et al. 2018 solved the crystal structure of bcMalT cross-linked in an inward-facing conformation. The structure provided direct experimental evidence that the substrate-binding domain can undergo a rigid-body rotation toward the intracellular side. The structure also showed conformational changes in other regions of the transporter that accommodate the rigid-body movement of the substrate-binding domain. Listeria monocytogenes requires the PTS to facilitate intracellular growth and virulence (Freeman et al. 2025).